Caption: Outline of the glycolytic pathway and TCA cycle. The cell uses glucose transporter, GLUT1, to take up glucose, which is metabolized ultimately to pyruvate in the glycolytic pathway, producing 2 ATP molecules per one glucose molecule. In pluripotent stem cells (PSCs), a majority of glucose-derived pyruvate is converted to lactate and secreted out of the cell while some of pyruvate is transported into mitochondria and converted into acetyl-coenzyme A (acetyl-CoA). The pathways that are connected with the glycolytic pathway produce ribose, nicotinamide adenine dinucleotide (NADPH), and amino acids, which are required for rapidly proliferating cells such as PSCs and cancer cells. In mitochondria, acetyl-CoA is converted into citrate, which, in addition to oxidization in the TCA cycle, will be transported out of the mitochondria into the cytosol and converted back into acetyl-CoA. The cytosolic acetyl-CoA is important for reactions such as lipid synthesis and histone acetylation. Key enzymes that are regulated in the glycolytic pathway are indicated in red. Arrows indicate the flow of metabolites, and the T bar indicated negative regulation of PDH by PDHK1.
Paper: Mechanisms of the Metabolic Shift during Somatic Cell Reprogramming. Ken Nishimura, et al. Int J Mol Sci. 2019 May;20(9):2254. PMC6539623, F1
Pathway figure: Outline of the glycolytic pathway and TCA cycle
